Complex: PDE8A-PRKAR1A complex
Species: Homo sapiens
Database: CORUM
Description: Cyclic 3'5' adenosine monophosphate (cAMP)-dependent-protein kinase (PKA) signaling is a fundamental regulatory pathway for mediating cellular responses to hormonal stimuli. The pathway is activated by high-affinity association of cAMP with the regulatory subunit of PKA and signal termination is achieved upon cAMP dissociation from PKA. The interaction interface of the PDE8A:RIalpha complex brings together regions spanning the phosphodiesterase active site and cAMP-binding sites of RIalpha. This active site coupling in PDE:PKA complexes promotes resetting of mammalian cAMP signaling (PMID: 25229150).
Synonyms: PDE8A-RIalpha complex
Functions: 3',5'-cyclic-AMP phosphodiesterase activity; cAMP-dependent protein kinase activity; protein kinase A regulatory subunit binding
Drugs: Inhibition of PDE8 by the PDE inhibitor dipyridamole (DP) activates cAMP signaling and suppresses two major integrins involved in Teff cell adhesion (PMID: 20711499). PDE8A promotes dissociation of 8-fluo-cAMP both in the presence and absence of the nonspecific PDE inhibitor IBMX (3-isobutyl-1-methyl xanthine). Upon addition of excess cAMP, a larger dip in the FP signal was observed for IBMX-bound PDE8A. This reflects slower cAMP hydrolysis in the presence of IBMX and consequently a lag in reassociation of released 8-fluo-cAMP to RIalpha (PMID: 25229150).
Cell line: in vitro
Purification: peptide array; Identification by mass spectrometry; mass spectrometry study of hydrogen/deuterium exchange
Reference: PMID 25229150

Subunits (2):
- PDE8A (phosphodiesterase 8A): High affinity cAMP-specific and IBMX-insensitive 3',5'-cyclic phosphodiesterase 8A
- PRKAR1A (protein kinase cAMP-dependent type I regulatory subunit alpha): cAMP-dependent protein kinase type I-alpha regulatory subunit
